Section from a pathway that describes the biosynthesis of Lewis-type epitopes by the bacterium Helicobacter pylori
The MetaCyc database of metabolic pathways and enzymes - a 2019 update. Ron Caspi, et al. Nucleic Acids Res. 2020 Jan 8;48(D1):D445-D453. PMC6943030, Figure 2

A section from a pathway that describes the biosynthesis of Lewis-type epitopes by the bacterium Helicobacter pylori. This pathway was drawn using a modified version of the GlycanBuilder software (). The modifications, introduced by the SRI International, allow the software to display text strings or other, non-glycan, compounds as part of the structure (shown as R in this example). As in non-glycan type pathways, each item in the diagram is a clickable hyperlink to a dedicated page for that item.

Automatic matches of the figure's words to Homo sapiens gene names (unchecked): GALP, HP, AN
